A compound

Properties:
- Formula: C28H44N7O19P3S
- Exact mass: 907.1626
- Mol weight: 907.67

Reactions:
- Pimeloyl-CoA + NAD+ <=> this compound + NADH + H+ (R05311, EC 1.3.1.62)
- this compound + H2O <=> 3-Hydroxypimeloyl-CoA (R05601, EC 4.2.1.-)

Pathways:
- Benzoate degradation (map00362)
- Metabolic pathways (map01100)
- Microbial metabolism in diverse environments (map01120)

Classification:
- Lipids > FA  Fatty acyls > FA07 Fatty esters > FA0705 Fatty acyl CoAs

Name of this compound: 6-Carboxyhex-2-enoyl-CoA
KEGG compound C06723
Also called: 2,3-Didehydro-pimeloyl-CoA

Cross-references:
- PubChem: 8946
- ChEBI: 15503
- LIPIDMAPS: LMFA07050170
- J-GLOBAL: J2.763.701I
